Reaction: 11beta-hydroxydihydrotestosterone (MNXM1132681) + NADP(+) (MNXM5) = H(+) (MNXM1) + NADPH (MNXM738702) + 11beta,17beta-dihydroxyandrost-4-ene-3-one (MNXM738759)
Mass and charge balanced.
Compounds:
- 11beta-hydroxydihydrotestosterone (MNXM1132681; metacycM:CPD-23987), C19H30O3, charge 0, SMILES C[C@]12CCC(=O)C[C@@H]1CC[C@@H]1[C@@H]2[C@@H](O)C[C@]2(C)[C@@H](O)CC[C@@H]12
- NADP(+) (MNXM5; chebi:58349), C21H25N7O17P3, charge -3, SMILES NC(=O)C1=CC=C[N+]([C@@H]2O[C@H](COP(=O)([O-])OP(=O)([O-])OC[C@H]3O[C@@H](N4C=NC5=C4N=CN=C5N)[C@H](OP(=O)([O-])[O-])[C@@H]3O)[C@@H](O)[C@H]2O)=C1
- H(+) (MNXM1; mnx:PROTON), H, charge 1, SMILES [H+]
- NADPH (MNXM738702; chebi:57783), C21H26N7O17P3, charge -4, SMILES NC(=O)C1=CN([C@@H]2O[C@H](COP(=O)([O-])OP(=O)([O-])OC[C@H]3O[C@@H](N4C=NC5=C4N=CN=C5N)[C@H](OP(=O)([O-])[O-])[C@@H]3O)[C@@H](O)[C@H]2O)C=CC1
- 11beta,17beta-dihydroxyandrost-4-ene-3-one (MNXM738759; chebi:81481), C19H28O3, charge 0, SMILES C[C@]12C[C@H](O)[C@H]3[C@@H](CCC4=CC(=O)CC[C@@]43C)[C@@H]1CC[C@@H]2O

The same reaction in each source database:
- MetaCyc: 11beta-hydroxydihydrotestosterone + NADP+ <= 11beta-hydroxytestosterone + NADPH + H+

Names: 3-oxo-5alpha-steroid 4-dehydrogenase (NADP(+))
EC numbers: 1.3.1.22 (3-oxo-5alpha-steroid 4-dehydrogenase (NADP(+)))
Source identifiers: MetaCyc RXN-22009
MetaNetX MNXR193602
